PCTP (Homo sapiens): relations recorded in Comparative Toxicogenomics Database
Pathway Commons computed the links between genes from records about chemicals. Many just mean that two genes share a chemical or a treatment in the cited papers.

PCTP has its expression controlled by ESR2 [PMID 19059307].
PCTP is affected by 17beta-hydroxy-5alpha-androstan-3-one [PMID 29581250]; 2,2',4,4'-Tetrabromodiphenyl ether [PMID 19095052]; 4,4'-sulfonyldiphenol [PMID 31601247]; CGP 52608 [PMID 28238834]; N(alpha)-methyl-L-tryptophan [PMID 31054353]; aflatoxin B1 [PMID 27153756]; all-trans-retinoic acid [PMID 33167477]; benzo[a]pyrene [PMID 27901495]; cadmium atom [PMID 35301059]; calcitriol [PMID 21592394]; capsaicin [PMID 18533110]; cisplatin [PMID 27594783]; clofibrate [PMID 11855861]; copper(II) sulfate [PMID 19549813]; coumestrol [PMID 19167446]; cyclosporin A [PMID 20106945, 22147139, 25562108]; dicrotophos [PMID 28302478]; doxorubicin [PMID 29803840]; isotretinoin [PMID 20436886]; nickel atom [PMID 24768652, 25583101]; perfluorononanoic acid [PMID 25812627, 28558994]; perfluorooctane-1-sulfonic acid [PMID 18692542, 25812627, 28558994]; perfluorooctanoic acid [PMID 25812627, 28558994]; phenobarbital [PMID 19159669]; raloxifene hydrochloride [PMID 19059307].
PCTP is affected by sodium dodecyl sulfate [PMID 31734321]; tamoxifen [PMID 19059307]; testosterone [PMID 21592394]; valproic acid [PMID 23179753, 24535564, 25979313, 29154799].
PCTP is in a complex with RORA.